Possible Homo sapiens genes, matched automatically to the figure's text: ACE, DPP3, ATR, AR

Caption: Key rationales for Ang II therapy in vasodilatory shock. (A) Dysfunction of the ACE1/Ang II/AT1R axis in septic shock. In septic shock, suppression of the classical RAS pathway is characterized by decreased ACE1 activity, increased Ang II degradation via DPP3, and reduced AT1R expression, leading to markedly low circulating Ang II levels and elevated plasma renin concentrations. (B) Previous exposure to RAS inhibitors and Ang II responsiveness. Previous exposure to RAS inhibitors influences the response to Ang II infusion. While both ACEi and ARBs increase renin levels, only in patients previously exposed to ACEi is Ang II reduced, providing the rationale for its use in this context. (C) Renal hemodynamic benefit of Ang II during shock. Ang II preferentially acts on AT1R in the efferent arteriole, increasing glomerular filtration pressure and rate. (D) Impaired Ang II signaling during extracorporeal circulation. Blood passage through extracorporeal circuits limits Ang I exposure to pulmonary ACE1, reducing Ang II synthesis and supporting its use in vasoplegia after cardiac surgery or mechanical circulatory support implantation. ACE1, angiotensin-converting enzyme 1; ACEi, angiotensin-converting enzyme inhibitors; Ang I, angiotensin I; Ang II, angiotensin II; ARBs, angiotensin receptor blockers; AT1R, angiotensin II type 1 receptor; DPP3, dipeptidyl peptidase 3; RAS, renin–angiotensin system
Paper: Modulation of the Renin–Angiotensin System in Critically Ill Patients: Addressing Seven Key Questions for the Intensivist. Alberto Calabrese, et al. Anesthesiology. 2025 Oct 20;144(1). PMC12677347, F3
Pathway figure: Key rationales for Ang II therapy in vasodilatory shock
